Candidate Homo sapiens genes, from OCR of the figure and alias matching: PTCH1, SMO, SHH

Caption: The main constituents of the Sonic Hedgehog (SHH) pathway include the SHH ligand and the transmembrane proteins PTCH1 and SMO. In the absence of SHH, PTCH1 interacts with SMO and suppresses SMO-mediated signaling. Binding of SHH to PTCH1, gain of function mutations of SMO, or inactivating mutations of PTCH1 inhibit PTCH1-mediated suppression allowing SMO to transduce a growth signal to the nucleus via the complex of glioma-associated oncogene homolog (GLI) transcription factors. These factors activate a number of target genes that promote cell growth and proliferation.
Paper: Hereditary Nonmelanoma Skin Cancer. Vasiliki Nikolaou, et al. Semin Cutan Med Surg. ;31(4):204-210. PMC3759014, Figure 1
Pathway figure: The main constituents of the Sonic Hedgehog (SHH) pathway include the SHH ligand and the transmembrane proteins PTCH1 and SMO
